Reaction: dimethylallyl diphosphate + NADP(+) + H2O = (2E)-4-hydroxy-3-methylbut-2-enyl diphosphate + H(+) + NADPH
Mass and charge balanced.
Compounds:
- dimethylallyl diphosphate (MNXM132; chebi:57623), C5H9O7P2, charge -3, SMILES CC(C)=CCOP(=O)([O-])OP(=O)([O-])[O-]
- NADP(+) (MNXM5; chebi:58349), C21H25N7O17P3, charge -3, SMILES NC(=O)C1=CC=C[N+]([C@@H]2O[C@H](COP(=O)([O-])OP(=O)([O-])OC[C@H]3O[C@@H](N4C=NC5=C4N=CN=C5N)[C@H](OP(=O)([O-])[O-])[C@@H]3O)[C@@H](O)[C@H]2O)=C1
- H2O (WATER; mnx:WATER), H2O, charge 0, SMILES [H]O[H]
- (2E)-4-hydroxy-3-methylbut-2-enyl diphosphate (MNXM1370498; chebi:128753), C5H9O8P2, charge -3, SMILES C/C(=C\COP(=O)([O-])OP(=O)([O-])[O-])CO
- H(+) (MNXM1; mnx:PROTON), H, charge 1, SMILES [H+]
- NADPH (MNXM738702; chebi:57783), C21H26N7O17P3, charge -4, SMILES NC(=O)C1=CN([C@@H]2O[C@H](COP(=O)([O-])OP(=O)([O-])OC[C@H]3O[C@@H](N4C=NC5=C4N=CN=C5N)[C@H](OP(=O)([O-])[O-])[C@@H]3O)[C@@H](O)[C@H]2O)C=CC1

The same reaction in each source database:
- ModelSEED: H2O + NADP + DMAPP = NADPH + H+ + 1-Hydroxy-2-methyl-2-butenyl 4-diphosphate

Names: dimethyallyl diphosphate:NADP+ oxidoreductase; (E)-4-hydroxy-3-methylbut-2-en-1-yl diphosphate reductase; 4-hydroxy-3-methylbut-2-enyl diphosphate reductase; HMBPP reductase; IspH; LytB; LytB/IspH; R07219; isopentenyl-diphosphate:NAD(P)+ oxidoreductase; isopentenyl-diphosphate:NADP+ oxidoreductase; RXN0-884.d.metaexp.NADP_NADPH
EC numbers: 1.17.1.2 (Transferred entry: 1.17.7.4)
Source identifiers: ModelSEED rxn04996, ModelSEED rxn26480
MetaNetX MNXR198948
